Sesquiterpenoid and triterpenoid biosynthesis (SABIO-RK pathway)

1. trans,trans-Farnesyl diphosphate <-> Diphosphate + Aristolochene
   aristolochene synthase (EC 4.2.3.9): Aspergillus terreus Ari1 (Q9UR08); Penicillium roqueforti prx2 (Q03471)
   cofactors: Mg2+
2. trans,trans-Farnesyl diphosphate <-> Diphosphate + (+)-delta-Cadinene
3. trans,trans-Farnesyl diphosphate <-> Diphosphate + Vetispiradiene
4. trans,trans-Farnesyl diphosphate <-> Diphosphate + Pentalenene
5. trans,trans-Farnesyl diphosphate <-> Diphosphate + Trichodiene
6. H2O + trans,trans-Farnesyl diphosphate <-> Diphosphate + (1E,4S,5E,7R)-Germacra-1(10),5-dien-11-ol
   germacradienol synthase (EC 4.2.3.22): Streptomyces coelicolor
7. H2O + trans,trans-Farnesyl diphosphate <-> Diphosphate + Nerolidol
   (3S,6E)-nerolidol synthase (EC 4.2.3.48): Fragaria ananassa P0CV94; Zea mays TPS2 (Q29VN2)
8. trans,trans-Farnesyl diphosphate <-> Diphosphate + cis-Muurola-3,5-diene
   cis-muuroladiene synthase (EC 4.2.3.67): Mentha piperita Q5W283
   cofactors: Mg2+
9. Squalene <-> Diploptene
   squalene---hopene cyclase (EC 5.4.99.17): Alicyclobacillus acidocaldarius shc (P33247)
10. H2O + Squalene <-> Diplopterol
   squalene---hopene cyclase (EC 5.4.99.17): Alicyclobacillus acidocaldarius shc (P33247)
11. H+ + NADPH + O2 + Squalene <-> H2O + NADP+ + (S)-2,3-Epoxysqualene
   squalene monooxygenase (EC 1.14.14.17): Homo sapiens SQLE (Q14534); Rattus norvegicus Sqle (P52020); Saccharomyces cerevisiae ERG1 (P32476)
   inhibitors (-): N-Ethyl-N-(6-methoxy-6-methyl-2,4-heptadiynyl)-3-[((2-methylphenyl)dimethylsilyl)methoxy]benzylamine; NB-598; Terbinafine; Triton X-100
   cofactors: FAD
12. H2O + Squalene <-> Tetrahymanol
13. NADP+ + 2-trans,6-trans-Farnesol <-> H+ + NADPH + 2-trans,6-trans-Farnesal
14. 2-trans,6-trans-Farnesol <-> 2-cis,6-trans-Farnesol
15. 2 H+ + 2 NADPH + 2 O2 + 5-Epiaristolochene <-> 2 H2O + 2 NADP+ + Capsidiol
   5-epiaristolochene 1,3-dihydroxylase (EC 1.14.14.149): Nicotiana tabacum CYP71D20 (Q94FM7)
16. NAD+ + Farnesol <-> NADH + H+ + Farnesal
   alcohol dehydrogenase (EC 1.1.1.1): Arabidopsis thaliana ADH2 (Q96533); Homo sapiens ADH5 (P11766)
   cofactors: Zn2+
17. Aristolochene <-> PR-toxin
18. Trichodiene <-> Nivalenol
19. (S)-2,3-Epoxysqualene <-> Lupeol
20. (S)-2,3-Epoxysqualene <-> beta-Amyrin
21. (S)-2,3-Epoxysqualene <-> alpha-Amyrin